CellML model, repository ModelEngineering/ExplorerSB: Self-tolerance and Autoimmunity in a Regulatory T Cell Model

Publication: PMID 20195912

This CellML model represents system 4 (equations 15a-15d) in the original publication. The model runs in both COR and OpenCell to replicate the published results (figure 2) with R0=0.8. The units have been checked and they are consistent.
ABSTRACT: The class of immunosuppressive lymphocytes known as regulatory T cells (Tregs) has been identified as a key component in preventing autoimmune diseases. Although Tregs have been incorporated previously in mathematical models of autoimmunity, we take a novel approach which emphasizes the importance of professional antigen presenting cells (pAPCs). We examine three possible mechanisms of Treg action (each in isolation) through ordinary differential equation (ODE) models. The immune response against a particular autoantigen is suppressed both by Tregs specific for that antigen and by Tregs of arbitrary specificities, through their action on either maturing or already mature pAPCs or on autoreactive effector T cells. In this deterministic approach, we find that qualitative long-term behaviour is predicted by the basic reproductive ratio R(0) for each system. When R(0) is less tHAN 1, only the trivial equilibrium exists and is stable; when R(0) is greater than 1, this equilibrium loses its stability and a stable non-trivial equilibrium appears. We interpret the absence of self-damaging populations at the trivial equilibrium to imply a state of self-tolerance, and their presence at the non-trivial equilibrium to imply a state of chronic autoimmunity. Irrespective of mechanism, our model predicts that Tregs specific for the autoantigen in question play no role in the system's qualitative long-term behaviour, but have quantitative effects that could potentially reduce an autoimmune response to sub-clinical levels. Our results also suggest an important role for Tregs of arbitrary specificities in modulating the qualitative outcome. A stochastic treatment of the same model demonstrates that the probability of developing a chronic autoimmune response increases with the initial exposure to self antigen or autoreactive effector T cells. The three different mechanisms we consider, while leading to a number of similar predictions, also exhibit key differences in both transient dynamics (ODE approach) and the probability of chronic autoimmunity (stochastic approach).
The original paper reference is cited below:
Self-tolerance and Autoimmunity in a Regulatory T Cell Model, Alexander HK and Wahl LM, 2010, Bulletin of Mathematical Biology. PubMed ID: 20195912

Component A
  values: A = 1, v_tilday = 0.0025 first order rate constant, f = 0.0001, muA = 0.25 first order rate constant, b4 = 1, sigma4 = 1.2e-05
  d(A)/dtime = f * v_tilday * G / (1 + b4 + sigma4 * R) - muA * A
Component R
  values: R = 0, pi4 = 0.016 first order rate constant, beta = 200 first order rate constant, muR = 0.25 first order rate constant
  d(R)/dtime = (pi4 * E + beta) * A - muR * R
Component E
  values: E = 0, lambdaE = 1000 first order rate constant, muE = 0.25 first order rate constant
  d(E)/dtime = lambdaE * A - muE * E
Component G
  values: G = 1e+08, gamma = 2000 first order rate constant, muG = 5 first order rate constant
  d(G)/dtime = gamma * E - (v_tilday * G + muG * G)